Cbfa2t2 (MGI:MGI:1333833)
GO-CAM causal activity model. Organism: Mus musculus.

Annotated activities:
- Cbfa2t2 acts causally upstream of or within negative regulation of DNA-templated transcription [direct assay: PMID 16227606]
- Cbfa2t2 acts causally upstream of or within epithelial cell differentiation [mutant phenotype: PMID 16227606]
- Cbfa2t2 acts causally upstream of or within negative regulation of transcription by RNA polymerase II [genetic interaction: PMID 19799863]
- Cbfa2t2 has protein binding; input Tal1 [physical interaction: PMID 19799863]
- Cbfa2t2 has protein binding; input Ncor1 [physical interaction: PMID 16227606]
- Cbfa2t2 has protein binding; input Sin3a [physical interaction: PMID 16227606]
- Cbfa2t2 has protein binding; input Tcf3 [physical interaction: PMID 19799863]
- Cbfa2t2 has protein binding; input Hdac3 [physical interaction: PMID 16227606]
- Cbfa2t2 has protein binding; input Cbfa2t3 [physical interaction: PMID 19799863]
- Cbfa2t2 has transcription corepressor activity [direct assay: PMID 16227606]